Organism: Homo sapiens
Source: DisGeNet, disease

Members (2):
- COL1A1, PDGFB

Category: Dermatofibrosarcoma Protuberans